SOX6: pathway-derived functional interactions
Reactome functional interaction network. Organism: Homo sapiens.

SOX6 is functionally linked, without direction, to [same complex, shared input] CTNNB1.